IFI16: pathway-derived functional interactions
Reactome functional interaction network. Organism: Homo sapiens.

- IFI16 acts on [activation] IRF3, TBK1.
- IFI16 acts on and is inhibited (-) by [activation, inhibition] NLRC3, TREX1.
- IFI16 is acted on by [expression control] FOS, STAT1, STAT3, TP53.
- IFI16 is functionally linked, without direction, to [same reaction] DDX41, MRE11, PRKDC, STING1, XRCC5, XRCC6.